Maps of transcriptionally altered metabolic pathways in encysted compared with vegetative A
Transcriptome analysis of Azospirillum brasilense vegetative and cyst states reveals large-scale alterations in metabolic and replicative gene expression. Elizabeth A. Malinich, et al. Microb Genom. 2018 Aug;4(8):e000200. PMC6159551, F6

Maps of transcriptionally altered metabolic pathways in encysted compared with vegetative A. brasilense. Maps were redrawn based on the KEGG metabolic pathway to highlight metabolic pathways significantly regulated in cysts. Thick purple arrows indicate processes transcriptionally upregulated in a cysts vs. vegetative cells and thick yellow arrows indicate processes transcriptionally downregulated. Thin black arrows denote processes not significantly different between cysts and vegetative cells. (a) Pyruvate metabolism. (b) Butanoate metabolism, focusing on poly-hydroxybutanoate (PHB) synthesis.
